14 reactions in ModelSEED biochemistry, ordered through shared intermediates.

1. GDP-mannose => H2O + GDP-4-dehydro-D-rhamnose
  GDP-mannose 4,6-hydro-lyase (GDP-4-dehydro-6-deoxy-D-mannose-forming), rxn00642; EC 4.2.1.47
2. GDP-4-dehydro-D-rhamnose <=> GDP-3-dehydro-6-deoxy-alpha-D-mannose
  GDP-4-dehydro-6-deoxy-mannose-3,4-isomerase, rxn44801; dG'0 -0.0 +/- 0.0 kcal/mol (eQuilibrator)
3. H+ + Aminated-Amine-Donors + GDP-3-dehydro-6-deoxy-alpha-D-mannose <=> Deaminated-Amine-Donors + GDP-mycosamine
  unnamed reaction, rxn48567
4. demycosaminyl-candicidin D + GDP-mycosamine <=> GDP + H+ + FR-008-III
  unnamed reaction, rxn42549; dG'0 -2.4 +/- 0.6 kcal/mol (eQuilibrator)
5. FR-008-III => PABA -CoA
  RXN-12162.c, rxn22485
6. 28 NADPH + 47 H+ + 15 Malonyl-CoA + PABA -CoA => 16 H2O + 28 NADP + 20 CoA + 15 CO2 + candicinolide
  unnamed reaction, rxn40496
7. 3 O2 + 5 H+ + 6 Reduced-ferredoxins + candicinolide <=> 4 H2O + 6 Oxidized-ferredoxins + 18-carboxy candicinolide
  unnamed reaction, rxn46047
8. O2 + Donor-H2 + 18-carboxy candicinolide <=> H2O + Acceptor + demycosaminyl-candicidin D
  unnamed reaction, rxn40840
9. Acetyl-CoA + Carboxybiotin-BCCP <=> Malonyl-CoA + BCCP-dimers
  RXN0-5055.c, rxn26091; EC 6.4.1.2
10. Acetyl-CoA + carboxybiotin-L-lysine-in-BCCP-dimers <=> Malonyl-CoA + biotin-L-lysine-in-BCCP-dimers
  unnamed reaction, rxn46671; EC 2.1.3.15
11. L-Glutamine + Chorismate <=> L-Glutamate + ADC
  chorismate:L-glutamine aminotransferase, rxn01257; EC 2.6.1.85
12. ADC => Pyruvate + H+ + ABEE
  4-amino-4-deoxychorismate pyruvate-lyase, rxn03841; EC 4.1.3.38
13. ATP + CoA + ABEE <=> ADP + Phosphate + PABA -CoA
  RXN-12161.c, rxn22484; dG'0 0.7 +/- 0.4 kcal/mol (eQuilibrator)
14. L-Glutamate => L-Glutamine + Chorismate
  unnamed reaction, rxn47399; EC 2.6.1.85

These steps belong to the MetaCyc pathway superpathway of candicidin biosynthesis.
Classes: Antibiotic Biosynthesis; Secondary Metabolite Biosynthesis
Contains: 4-aminobenzoate biosynthesis; candicidin biosynthesis; GDP-mycosamine biosynthesis